Caption: Intermediate-conductance (IK) channels oppose nerve-induced constriction via a mechanism that is dependent on vascular smooth muscle cell α-adrenergic receptor activation and independent of nitric oxide synthase/cyclooxygenase. A–E: representative diameter changes in pressurized (80 mmHg, 166 ± 25-μm maximal diameter and 129 ± 23-μm resting diameter, n = 34 arteries) third-order mesenteric arteries in response to EFS (indicated by arrows). Gray areas indicate area under the curve, which was calculated as an integral of the constriction. A: application of 100 nM charybdotoxin (ChTx) in the presence of 1 μM paxilline (Pax) increased constriction to identical nerve stimulation by twofold (n = 6 arteries). B: application of 300 nM apamin did not cause vasoconstriction (1.4 ± 1.0%, n = 5 arteries) and did not significantly alter nerve-induced vasoconstriction (P > 0.05, n = 5 arteries). This increase in EFS-induced constriction produced by inhibition of IK channels with ChTx was not significantly effected by pretreatment with 100 μM N-nitro-l-arginine methyl ester (l-NAME)-10 μM indomethacin-1 μM Pax (n = 5 arteries; P > 0.05; C) or 10 μM αβ-meATP-1 μM Pax (n = 5 arteries, P > 0.05; D) but was abolished by pretreatment with 500 nM prazosin-1 μM Pax (n = 5 arteries, *P < 0.05; E). Although 10 μM αβ-meATP completely abolished peak constriction in response to EFS, its effects on the area under the curve were minimal. F: summary graph illustrating the changes in luminal diameter upon EFS. For all experiments with ChTx, arteries were first incubated with 1 μM Pax to block smooth muscle large-conductance channels. Control corresponds to pretreatment of vessels with the indicated pathway inhibitors (in the presence of Pax).
Paper: Sympathetic nerve stimulation induces local endothelial Ca2+ signals to oppose vasoconstriction of mouse mesenteric arteries. Lydia W. M. Nausch, et al. Am J Physiol Heart Circ Physiol. 2012 Feb 1;302(3):H594-H602. PMC3353782, F4
Pathway figure: Intermediate-conductance (IK) channels oppose nerve-induced constriction via a mechanism that is dependent on vascular smooth muscle cell Alpha-adrenergic receptor activation and independent of nitric oxide synthase/cyclooxygenase
